Regulon: PctR regulon
Species: Corynebacterium glutamicum ATCC 13032
Database: RegPrecise 3
Biological process: Phosphonate utilization
Regulator family: RpiR
Regulator locus tag: cg1648
Regulog: PctR - Corynebacteriaceae
Regulator type: Transcription factor
Regulation mode: repressor
Size: 6 genes in 1 operons
Method: comparative genomics reconstruction; positions are relative to the first gene's start codon

Regulated operons:
Operon pctH-pctA-pctB-pctC-pctD-pctR
  Site: ATGAACGCATCGTCCAT at 3 (score 6.1)
  pctH (cg1653): Predicted phosphonate hydrolase
  pctA (cg1652): Phosphonate ABC transporter, substrate-binding protein
  pctB (cg1651): Phosphonate ABC transporter, ATP-binding protein
  pctC (cg1650): Phosphonate ABC transporter, permease protein 1
  pctD (cg1649): Phosphonate ABC transporter, permease protein 2
  pctR (cg1648): Predicted phosphonate utilization transcriptional regulator PctR, RpiR family
